Kinase: JAK2 (Janus kinase 2)
Species: Oryctolagus cuniculus
Database: PhosphoSitePlus kinase-substrate dataset
Notation: residue and position, then seven residues on each side, with modifiable residues in lower case

Substrates (1):
- HLTF (helicase like transcription factor): Y195 SGRAGPSySMPVHAA (in vivo and in vitro, human kinase)
